Pathway: polypeptide chain elongation
Organism: Aquifex aeolicus (strain VF5)

Class: Protein biosynthesis

Member: Elongation factor P, gene efp (aq_1364), UniProt O67376
  Location: Cytoplasm
  Function: Involved in peptide bond synthesis. Stimulates efficient translation and peptide-bond synthesis on native or reconstituted 70S ribosomes in vitro. Probably functions indirectly by altering the affinity of the ribosome for aminoacyl-tRNA, thus increasing their reactivity as acceptors for peptidyl transferase (By similarity).
